Regulon: THA_1503 regulon
Organism: Fervidobacterium nodosum Rt17-B1
Source: RegPrecise 3
Regulator type: Transcription factor
Size: 4 genes in 1 operons
Method: comparative genomics reconstruction; positions are relative to the first gene's start codon
Biological process: Multidrug resistance; Multidrug efflux
Regulator family: GntR/Others
Regulator locus tag: Fnod_0541
Regulog: THA_1503 - Thermotogales

Regulated operons:
Operon THA_1504-THA_1503-THA_1502-THA_1501
  Site: AGTGTTATATAATTATATAACACT at -77 (score 7.5)
  THA_1504 (Fnod_0542): hypothetical protein
  THA_1503 (Fnod_0541): Transcriptional regulator, GntR family
  THA_1502 (Fnod_0540): ABC transporter, permease protein
  THA_1501 (Fnod_0539): ABC transporter, ATP-binding protein
